Poxvirus-OPG025 inhibition of antiviral IFITs (Human-Poxvirus)
Organism: Homo sapiens, Vaccinia virus WR
Type: Gene Ontology causal activity model

Activities:
1. molecular adaptor activity, enabled by OPG035 [direct assay: PMID 31644906]
   input: CUL1 [PMID 31644906]; IFIT1 [PMID 31644906]; IFIT2 [PMID 31644906]; IFIT3 [PMID 31644906]
   occurs in: cytoplasm [PMID 31644906]
   part of: symbiont-mediated suppression of host innate immune response [PMID 31644906]
   directly positively regulates (+) step 2 (CUL1 ubiquitin protein ligase binding) [direct assay: PMID 31644906]

2. ubiquitin protein ligase binding, enabled by CUL1 [direct assay: PMID 11961546]
   input: IFIT1 [PMID 31644906]; IFIT3 [PMID 31644906]; IFIT2 [PMID 31644906]
   occurs in: cytoplasm [PMID 11961546]
   part of: SCF-dependent proteasomal ubiquitin-dependent protein catabolic process [PMID 11961546]
   directly negatively regulates (-) step 6 (IFIT1 RNA binding) [direct assay: PMID 11961546]; step 5 (IFIT3 RNA binding) [direct assay: PMID 11961546]; step 4 (IFIT2 RNA binding) [direct assay: PMID 11961546]

3. cytokine activity, enabled by IFNB1 [direct assay: PMID 19008854]
   occurs in: extracellular region [GO_REF:0000033]
   part of: type I interferon-mediated signaling pathway [PMID 18035482]
   is causally upstream of, positive effect (+) step 6 (IFIT1 RNA binding) [direct assay: PMID 19008854]; step 5 (IFIT3 RNA binding) [direct assay: PMID 19008854]; step 4 (IFIT2 RNA binding) [direct assay: PMID 19008854]

4. RNA binding, enabled by IFIT2 [high throughput direct assay: PMID 22658674]
   occurs in: cytoplasm [PMID 21190939]
   part of: antiviral innate immune response [PMID 19416887]

5. RNA binding, enabled by IFIT3 [biological aspect of ancestor: GO_REF:0000033]
   occurs in: cytoplasm [PMID 17050680]
   part of: antiviral innate immune response [PMID 21642987]

6. RNA binding, enabled by IFIT1 [direct assay: PMID 21642987]
   occurs in: cytoplasm [PMID 21642987]
   part of: antiviral innate immune response [PMID 19008854]

Gene products: CUL1, IFIT1, IFIT2, IFIT3, IFNB1, OPG035